Reaction: (2R,3R)-3-Methylglutamyl-5-semialdehyde-N6-lysine <=> L-Pyrrolysine + H2O
KEGG reaction R10013

Equation
(2R,3R)-3-Methylglutamyl-5-semialdehyde-N6-lysine <=> L-Pyrrolysine + H2O

Compounds
* H2O (C00001, H2O)
* L-Pyrrolysine (C16138, C12H21N3O3)
* (2R,3R)-3-Methylglutamyl-5-semialdehyde-N6-lysine (C20279, C12H23N3O4)

Substrate-product pairs
* L-Pyrrolysine / (2R,3R)-3-Methylglutamyl-5-semialdehyde-N6-lysine (RC00694)

Pathways
* Lysine biosynthesis (map00300)
* Metabolic pathways (map01100)
* Microbial metabolism in diverse environments (map01120)

Comment
* spontaneous
